orcinol degradation

Source: MetaCyc pathway diagram

Identifier: P342-PWY

Processes:
1. NADH + orcinol + O2 + H+ => NAD+ + H2O + 2,3,5-trihydroxytoluene
   catalysed by: orcinol hydroxylase
2. 2,3,5-trihydroxytoluene + O2 => 2,4,6-trioxoheptanoate + H+
   catalysed by: 2,3,5-trihydroxytoluene-1,2-oxygenase
3. H2O + 2,4,6-trioxoheptanoate => acetate + acetylpyruvate + H+
4. H2O + acetylpyruvate => H+ + acetate + pyruvate
   catalysed by: acetylpyruvate hydrolase (needs or is activated by Mg2+, Zn2+, Ca2+, Co2+, Mn2+) (inhibited by pyruvate, Cu2+, oxaloacetate, oxalate)
